A compound

## Properties
* Formula: C18H18O2
* Exact mass: 266.1307
* Mol weight: 266.33

## Classification
* Phytochemical compounds > Phenylpropanoids > Lignans > Neolignans

Name of this compound: Honokiol
KEGG compound C10630

## Cross-references
* CAS: 564-73-8
* PubChem: 12813
* ChEBI: 5759
* KNApSAcK: C00002609
* PDB-CCD: Y4T[PDBj]
* J-GLOBAL: J16.963C
